osbpl3a, oxysterol binding protein-like 3a (Danio rerio)

Lipid-related gene in the LIPID MAPS Proteome Database (LMP011864). Gene ID 447908. UniProt Q66L55.

Synonyms: osbpl3; zgc:101089
Similarity: Belongs to the OSBP family.
GO process: lipid transport (IEA)
Domains: Oxysterol-binding protein; Oxysterol-binding protein, conserved site; Pleckstrin homology domain; Pleckstrin homology-like domain